lactacystin
Rattus norvegicus, Comparative Toxicogenomics Database, MeSH C067713

Lactacystin results in increased expression of protein:
- Mapk8ip1 (PMID 15618349)
- Optn (PMID 21059646)
- Pfkfb3 (PMID 19448625)

Lactacystin results in decreased expression of protein:
- Bcl2 (PMID 18640276)
- Snca (PMID 18818210)

Lactacystin results in increased activity of protein:
- Casp3, Mapk8 (PMID 15618349)

Lactacystin results in increased localization of protein:
- Gria1, Gria2 (PMID 19674091)

Lactacystin results in decreased secretion of protein:
- Ins1 (PMID 15618349)

Lactacystin results in increased phosphorylation of protein:
- Mapk8 (PMID 18463101)

Lactacystin results in decreased degradation of protein:
- Nfe2l2 (PMID 26598004)

Lactacystin results in increased ubiquitination of protein:
- Tp53 (PMID 18463101)

Interactions in context:
- lactacystin inhibits the reaction [AGT protein results in increased degradation of SYP protein] (PMID 18487452)
- lactacystin inhibits the reaction [Tetrachlorodibenzodioxin results in increased degradation of AHR protein] (PMID 17445780)
- lactacystin inhibits the reaction [epigallocatechin gallate results in increased ubiquitination of and results in increased degradation of and results in decreased secretion of APOB protein] (PMID 16227197)
- lactacystin inhibits the reaction [epigallocatechin gallate results in increased ubiquitination of and results in increased degradation of APOB protein] (PMID 16227197)
- lactacystin inhibits the reaction [Cadmium Chloride results in decreased expression of ATP1A1 protein] (PMID 10506578)
- lactacystin inhibits the reaction [[pirinixic acid results in increased expression of UCP2 protein] which results in increased degradation of BCL2 protein] (PMID 19361538)
- Sirolimus inhibits the reaction [lactacystin results in decreased expression of BCL2 protein] (PMID 18640276)
- lactacystin inhibits the reaction [[Copper Sulfate co-treated with 2,3,2-tetramine] results in increased degradation of CCS protein] (PMID 12832419)
- lactacystin inhibits the reaction [Dexamethasone results in increased expression of CYP3A23-3A1 protein] (PMID 17083955)
- lactacystin promotes the reaction [manganese chloride promotes the reaction [NFE2L2 protein binds to HMOX1 promoter]] (PMID 21384399)
- lactacystin promotes the reaction [manganese chloride results in increased expression of HMOX1 protein] (PMID 21384399)
- lactacystin promotes the reaction [manganese chloride affects the localization of and results in increased activity of NFE2L2 protein] (PMID 21384399)
- lactacystin affects the reaction [Doxorubicin results in increased degradation of NOL3 protein] (PMID 19139834)
- lactacystin inhibits the reaction [manganese chloride results in increased degradation of SLC38A3 protein] (PMID 20737472)
- lactacystin inhibits the reaction [Acetaminophen results in increased degradation of TP53 protein] (PMID 16330492)
- lactacystin results in increased phosphorylation of and results in increased expression of TP53 protein (PMID 18463101)

Effects on cell and tissue processes:
- 3-methyladenine inhibits the reaction [Sirolimus inhibits the reaction [lactacystin results in increased apoptotic process]], in PC12 Cells (PMID 18640276)
- BECN1 protein inhibits the reaction [lactacystin results in increased apoptotic process], in PC12 Cells (PMID 18640276)
- lactacystin results in increased apoptotic process, in PC12 Cells (PMID 18640276)
- Sirolimus inhibits the reaction [lactacystin results in increased apoptotic process], in PC12 Cells (PMID 18640276)
- lactacystin results in increased positive regulation of transcription from RNA polymerase II promoter in response to oxidative stress, in PC12 Cells (PMID 26598004)
- lactacystin results in increased protein ubiquitination, in PC12 Cells (PMID 18640276)
- lactacystin results in increased protein ubiquitination, in Cerebral Cortex, Neurons (PMID 19448625)
